Complex: DHFR-TYMS complex
Species: Homo sapiens
Database: CORUM
Description: Human thymidylate synthase (TS) and dihydrofolate reductase (DHFR) catalyze two consecutive reactions in the folate metabolism. Both enzymes are found in multi-enzyme complexes to facilitate the relay of substrates. The DHFR-TS complex has the capability of electrostatic substrate channeling. (PMID:26096018)
Synonyms: DHFR-TS complex
Functions: dihydrofolate reductase activity; thymidylate synthase activity; nucleus; cytoplasm
Drugs: Treatment of cancer cells with methotrexate (MTX) or 5-fluorouracil (5-FU) did not affect the distribution of either enzyme within the cells. However, 5-FU, but not MTX, lowered the presence of DHFR-TS complex in the nucleus by 2.5-fold (PMID: 27187663).
Cell line: colon cells; HCT116 cells
Purification: x-ray crystallography; colocalization
Reference: PMID 27187663

Subunits (2):
- DHFR (dihydrofolate reductase): Dihydrofolate reductase
- TYMS (thymidylate synthetase): Thymidylate synthase
